Ligand: Igf2
Organism: Mus musculus
Protein name: Insulin-like growth factor 2

Receptors in cell-cell communication lists:
1. Igf2r (Cation-independent mannose-6-phosphate receptor): listed by Baccin 2020, Cain 2020, CellChatDB v2, CellTalkDB, ConnectomeDB2025, Ding 2016, LIANA mouse consensus, NicheNet v1, OmniPath ligrecextra, Skelly 2018, Yuzwa 2016; IGF signalling; secreted signaling; inferred from the human pair; stimulation; GrowthFactor; secreted ligand; curators' verdict: scavenger; PMID 14604834, 1648806, 2964083, 7797478, 2852162, 20980691, 17850746, 9722981, 23197533, 18046459, 11502794, 11867533
2. Igf1r (Insulin-like growth factor 1 receptor): listed by Baccin 2020, Cain 2020, CellChatDB v2, CellTalkDB, ConnectomeDB2025, Ding 2016, LIANA mouse consensus, NicheNet v1, Skelly 2018, Yuzwa 2016; IGF signalling; secreted signaling; inferred from the human pair; GrowthFactor; secreted ligand; curators' verdict: correct; PMID 14604834, 8402902, 35304516, 9972281
3. Insr (Insulin receptor): listed by Baccin 2020, Cain 2020, CellTalkDB, ConnectomeDB2025, LIANA mouse consensus, NicheNet v1, OmniPath ligrecextra, Skelly 2018, Yuzwa 2016; stimulation; GrowthFactor; secreted ligand; curators' verdict: correct; PMID 9281335, 9722981, 33961781, 38521788
4. Itga6+Itgb4: listed by CellChatDB v2, LIANA mouse consensus; IGF signalling; secreted signaling; PMID 28190785, 28873464
5. Itgav+Itgb3: listed by CellChatDB v2, LIANA mouse consensus; IGF signalling; secreted signaling; PMID 28190785, 28873464
6. Vtn (Vitronectin): listed by NicheNet v1, Yuzwa 2016; predicted
7. E9QNX9: listed by OmniPath ligrecextra; stimulation; PMID 14604834, 9972281, 35304516, 30231881, 20980691, 22810696, 32459985, 23331499, 11867533, 33961781
8. Gpr152 (Probable G protein-coupled receptor 152): listed by LIANA mouse consensus
9. Ide (Insulin-degrading enzyme): listed by Ding 2016
10. Itga6 (Integrin alpha-6): listed by ConnectomeDB2025; inferred from the human pair; PMID 28873464
11. Itgav (Integrin alpha-V): listed by ConnectomeDB2025; inferred from the human pair; PMID 28873464
12. Itgb3 (Integrin beta-3): listed by ConnectomeDB2025; inferred from the human pair; PMID 28873464
13. Itgb4 (Integrin beta-4): listed by ConnectomeDB2025; inferred from the human pair; PMID 28873464
14. M6pr (Cation-dependent mannose-6-phosphate receptor): listed by ConnectomeDB2025; inferred from the human pair; PMID 2963812